Possible Homo sapiens genes, matched automatically to the figure's text: DHFR, MTR, MTAP, MAT2A, AMD1, HLA-DRB1, MTHFR, AHCY, CBS, NFS1, CBL, GSS, CSAD

Caption: One carbon (1C) metabolism. The diagram outlines the folate cycle, methionine cycle, and transsulfuration pathway. Folic acid is converted to THF, supporting purine and pyrimidine synthesis, while MTHFR facilitates methyl‐THF production for methionine recycling, where SAM is synthesized, supporting the RNA methylation reaction. Homocysteine supports glutathione and redox balance, with cysteine and taurine synthesis supporting tRNA modifications. The pathway was constructed with information partially from Sanderson et al. (2019). Red star highlights metabolites discussed in the manuscript. Created in BioRender. https://BioRender.com/k51q339
Paper: Metabolism Meets Translation: Dietary and Metabolic Influences on tRNA Modifications and Codon Biased Translation. Sherif Rashad, et al. Wiley Interdiscip Rev RNA. 2025 Mar 21;16(2). PMC11928779, F10
Pathway figure: One carbon (1C) metabolism
